RHEA:49436: bile acid CoA-transferase

Enzyme classification: EC 2.8.3.25, bile acid CoA-transferase
Equation: deoxycholoyl-CoA + cholate = choloyl-CoA + deoxycholate
Left side:
- deoxycholoyl-CoA [deoxycholoyl-CoA(4−)]: CHEBI:58810; formula C45H70N7O19P3S, charge -4; SMILES C[C@H](CCC(=O)SCCNC(=O)CCNC(=O)[C@H](O)C(C)(C)COP(=O)([O-])OP(=O)([O-])OC[C@H]1O[C@@H](n2cnc3c(N)ncnc32)[C@H](O)[C@@H]1OP(=O)([O-])[O-])[C@H]1CC[C@H]2[C@@H]3CC[C@@H]4C[C@H](O)CC[C@]4(C)[C@H]3C[C@H](O)[C@]12C
- cholate: CHEBI:29747; formula C24H39O5, charge -1; SMILES C[C@H](CCC(=O)[O-])[C@H]1CC[C@H]2[C@@H]3[C@H](O)C[C@@H]4C[C@H](O)CC[C@]4(C)[C@H]3C[C@H](O)[C@]12C
Right side:
- choloyl-CoA [choloyl-CoA(4−)]: CHEBI:57373; formula C45H70N7O20P3S, charge -4; SMILES C[C@H](CCC(=O)SCCNC(=O)CCNC(=O)[C@H](O)C(C)(C)COP(=O)([O-])OP(=O)([O-])OC[C@H]1O[C@@H](n2cnc3c(N)ncnc32)[C@H](O)[C@@H]1OP(=O)([O-])[O-])[C@H]1CC[C@H]2[C@@H]3[C@H](O)C[C@@H]4C[C@H](O)CC[C@]4(C)[C@H]3C[C@H](O)[C@]12C
- deoxycholate: CHEBI:23614; formula C24H39O4, charge -1; SMILES C[C@H](CCC(=O)[O-])[C@H]1CC[C@H]2[C@@H]3CC[C@@H]4C[C@H](O)CC[C@]4(C)[C@H]3C[C@H](O)[C@]12C
Reaction SMILES (left to right): [H][C@]12CC[C@]3([H])[C@]([H])(C[C@H](O)[C@@]4(C)[C@@]3([H])CC[C@]4([H])[C@]([H])(C)CCC(=O)SCCNC(=O)CCNC(=O)[C@H](O)C(C)(C)COP(=O)([O-])OP(=O)([O-])OC[C@H]3O[C@@H](N4C=NC5=C4N=CN=C5N)[C@H](O)[C@@H]3OP(=O)([O-])[O-])[C@@]1(C)CC[C@@H](O)C2.[H][C@@]12C[C@H](O)CC[C@]1(C)[C@@]1([H])C[C@H](O)[C@@]3(C)[C@@]([H])(CC[C@]3([H])[C@H](C)CCC(=O)[O-])[C@]1([H])[C@H](O)C2>>[H][C@@]12C[C@H](O)CC[C@]1(C)[C@@]1([H])C[C@H](O)[C@@]3(C)[C@@]([H])(CC[C@]3([H])[C@]([H])(C)CCC(=O)SCCNC(=O)CCNC(=O)[C@H](O)C(C)(C)COP(=O)([O-])OP(=O)([O-])OC[C@H]3O[C@@H](N4C=NC5=C4N=CN=C5N)[C@H](O)[C@@H]3OP(=O)([O-])[O-])[C@]1([H])[C@H](O)C2.[H][C@]12CC[C@]3([H])[C@]([H])(C[C@H](O)[C@@]4(C)[C@@]3([H])CC[C@]4([H])[C@H](C)CCC(=O)[O-])[C@@]1(C)CC[C@@H](O)C2
Status: approved, chemically balanced.
Gene Ontology function: GO:0033881 bile-acid-CoA transferase activity
Cross-references: MetaCyc RXN-15366; KEGG R07295

Enzymes curated in Swiss-Prot (2 proteins, 1 organisms):
- Clostridium scindens (strain JCM 10418 / VPI 12708): baiK, Bile acid CoA-transferase BaiK (B4YST4; physiological direction left-to-right; experimental; PMID:22021638); baiF, Bile acid CoA-transferase BaiF (P19413; physiological direction left-to-right; experimental; PMID:22021638)

Literature: PMID:22021638
